Escherichia NleF to extrinsic apoptotic pathway
KEGG network element N00937, Homo sapiens
Type: Pathogen

Definition
NleF -| CASP8

Steps
1) NleF (nleF) inhibits CASP8.

Perturbants
* K23658 (NleF)  nleF; T3SS secreted effector NleF

Genes
* CASP8; caspase 8 (GeneID 841)

Network maps
* Apoptosis (nt06524)

Pathways
* Pathogenic Escherichia coli infection (hsa05130)

Diseases
* Enterohemorrhagic Escherichia coli (EHEC) infection (H00277)
* Enteropathogenic Escherichia coli (EPEC) infection (H00278)

References
* Blasche S et al. The E. coli effector protein NleF is a caspase inhibitor. PLoS One 8:e58937 (2013) PMID:23516580
